Caption: Chemokine signaling pathway. Red stars indicate predicted and validated targets of miR-223 in this pathway. STAT1 and FORKHEAD BOX O (FOXO) proteins by induction of Th1 and regulatory T (Treg) cells, respectively, could inhibit Th17 differentiation.
Paper: Upregulation of CD4+T-Cell Derived MiR-223 in The Relapsing Phase of Multiple Sclerosis Patients. Aref Hosseini, et al. Cell J. 2016 Autumn;18(3):371-380. PMC5011325, F4
Pathway figure: Chemokine signaling pathway
